Automatic matches of the figure's words to Homo sapiens gene names (unchecked): G6PD, PMEPA1, SMAD7, PDPK1, PVT1, FN1

Caption: (A) Hyperglycemia increases miR-1207-5p level, which downregulates G6PD, PMEPA1, PDPK1 and SMAD7. G6PD (glucose-6-phosphate dehydrogenase) is the first and rate-limiting enzyme of the pentose pathway, which results in the production of NADPH and ribose-5-phosphate. PMEPA1 (prostate transmembrane protein, androgen induced 1) antagonizes TGF-β signaling by sequestering phosphorylated Smad2 and Smad3 to prevent their nuclear translocation . PMEPA1 negatively impact on the duration and intensity of TGF- β/Smad signaling. PDPK1 (3-phosphoinositide-dependent protein kinase-1) negatively regulates TGF-β signaling by preventing translocation of Smad3 and Smad4 from the cytoplasm to the nucleus, and Smad7 from the nucleus to the cytoplasm . Smad7 antagonizes TGF-β family by forming a stable complex with TGF-β type I receptor and, therefore, leading to inhibition of Smad2/3 phosphorylation . Direct downregulation of G6PD by miR-1207-5p may induce increased production of reactive oxygen species (ROS). Increased ROS up-regulates proteins involved in ECM accumulation in the kidney, including TGF-β and PAI-1 (B) Proposed mechanism for a joint and independent effect of miR-1207-5p and PVT1 on ECM accumulation under hyperglycemic conditions. PAI-1, plasminogen-activator inhibitor 1; TGF-β, transforming growth factor beta; FN1, fibronectin 1; ECM, extracellular matrix.
Paper: Role of MicroRNA 1207-5P and Its Host Gene, the Long Non-Coding RNA Pvt1, as Mediators of Extracellular Matrix Accumulation in the Kidney: Implications for Diabetic Nephropathy. M. Lucrecia Alvarez, et al. PLoS One. 2013;8(10):e77468. PMC3808414, Figure 8
Pathway figure: Role of MicroRNA 1207-5P and Its Host Gene, the Long Non-Coding RNA Pvt1, as Mediators of Extracellular Matrix Accumulation in the Kidney: Implications for Diabetic Nephropathy
